Diterpenoid Biosynthesis

ModelSEED biochemistry holds 256 reactions in this class.

Broader classes: Terpenoid Biosynthesis; Secondary Metabolite Biosynthesis

Narrower classes: Geranylgeranyl Diphosphate Biosynthesis; Gibberellin and Gibberellin Precursor Biosynthesis; Phytyl Diphosphate Biosynthesis; Resin Acid Biosynthesis

Pathways whose reactions all fall in this class (46):
- 2α,7β-dihydroxylation of taxusin (5 reactions)
- abietic acid biosynthesis (12 reactions)
- brassicicene C biosynthesis (7 reactions)
- carnosate bioynthesis (6 reactions)
- casbene biosynthesis (1 reactions)
- cyclooctatin biosynthesis (3 reactions)
- dehydroabietic acid biosynthesis (10 reactions)
- diterpene phytoalexins precursors biosynthesis (12 reactions)
- dolabralexins biosynthesis (5 reactions)
- ent -kaurene biosynthesis II (2 reactions)
- ent-kaurene biosynthesis I (2 reactions)
- fusicoccin A biosynthesis (8 reactions)
- GA12 biosynthesis (12 reactions)
- geranyl diphosphate biosynthesis (1 reactions)
- geranylgeranyl diphosphate biosynthesis (1 reactions)
- Gibberellin biosynthesis (48 reactions)
- gibberellin biosynthesis I (non C-3, non C-13 hydroxylation) (5 reactions)
- gibberellin biosynthesis II (early C-3 hydroxylation) (6 reactions)
- gibberellin biosynthesis III (early C-13 hydroxylation) (7 reactions)
- gibberellin biosynthesis IV (Gibberella fujikuroi) (27 reactions)
- gibberellin biosynthesis V (3 reactions)
- isopimaric acid biosynthesis (8 reactions)
- kauralexin biosynthesis (11 reactions)
- labdane-type diterpenes biosynthesis (5 reactions)
- levopimaric acid biosynthesis (9 reactions)
- lolitrem B biosynthesis (15 reactions)
- methyl phomopsenoate biosynthesis (4 reactions)
- methylerythritol phosphate pathway I (15 reactions)
- mevalonate pathway I (8 reactions)
- neoabietic acid biosynthesis (7 reactions)
- oryzalide A biosynthesis (3 reactions)
- palustric acid biosynthesis (7 reactions)
- phytocassanes biosynthesis, shared reactions (12 reactions)
- phytol salvage pathway (12 reactions)
- phytyl diphosphate biosynthesis (3 reactions)
- plaunotol biosynthesis (4 reactions)
- steviol biosynthesis (1 reactions)
- steviol glucoside biosynthesis (rebaudioside A biosynthesis) (10 reactions)
- superpathway of diterpene resin acids biosynthesis (46 reactions)
- superpathway of geranylgeranyl diphosphate biosynthesis II (via MEP) (18 reactions)
- superpathway of geranylgeranyldiphosphate biosynthesis I (via mevalonate) (11 reactions)
- superpathway of gibberellin biosynthesis (35 reactions)
- superpathway of gibberellin GA12 biosynthesis (14 reactions)
- taxadiene biosynthesis (engineered) (19 reactions)
- taxol biosynthesis (18 reactions)
- trans, trans-farnesyl diphosphate biosynthesis (3 reactions)